Pathway: oxidative phosphorylation
Organism: Gadus morhua (Atlantic cod)

Class: Energy metabolism

Member: Cytochrome c oxidase subunit 1, gene mt-co1, UniProt Q36775, EC 7.1.1.9
  4 Fe(II)-[cytochrome c] + O2 + 8 H(+)(in) => 4 Fe(III)-[cytochrome c] + 2 H2O + 4 H(+)(out) [RHEA:11436]
  Cofactors: heme, Cu cation
  Location: Mitochondrion inner membrane; Multi-pass membrane protein
  Evidence for the pathway: by similarity
